Pathway figure: Molecular-level insight into the multiple mechanistic pathways in iron-catalysed alkene dimerisation
Paper: Molecular-level insight into the multiple mechanistic pathways in iron-catalysed alkene dimerisation. Joseph H. P. Cockcroft, et al. Chem Sci. 2025 Oct 29;16(47). PMC12571196, S2

Caption: Isomerisation of methyl 3-butenoate 19 to methyl crotonate 1 by [(dmpe)2FeH2] 3. Methyl crotonate 1 can then be dimerised by the base-mediated pathway to give the dimer intermediate dimethyl 2-ethenyl-3-methylpentanedioate 7 which itself can be isomerised by [(dmpe)2FeH2] 3 to give (E),(Z)-2-ethylidene-3-methylpentanedioate 2. 31P NMR spectroscopic analysis of the reaction shows that the major iron species is trans-[(dmpe)2FeH(CH2CHCHCO2Me)] 21, with minor amounts of [(dmpe)2FeHY] 23. Minor amounts of [(dmpe)2Fe(η2-1)] 22 by thermal activation of [(dmpe)2FeH2] 3 were also observed
